Pathway: cholesterol metabolism
Organism: Mycolicibacterium smegmatis (strain ATCC 700084 / mc(2)155) (Mycobacterium smegmatis)

Class: Steroid metabolism

Member: Medium/long-chain-fatty-acid--CoA/3-oxocholest-4-en-26-oate--CoA ligase, gene fadD19 (MSMEG_5914), UniProt A0R4Q2, EC 6.2.1.2, 6.2.1.3, 6.2.1.42
  a medium-chain fatty acid + ATP + CoA => a medium-chain fatty acyl-CoA + AMP + diphosphate [RHEA:48340]
  a long-chain fatty acid + ATP + CoA => a long-chain fatty acyl-CoA + AMP + diphosphate [RHEA:15421]
  (25S)-3-oxocholest-4-en-26-oate + ATP + CoA => (25S)-3-oxocholest-4-en-26-oyl-CoA + AMP + diphosphate [RHEA:29291]
  Function: Plays an essential role in degradation of the side chains of C-24 branched-chain sterols. Not essential for degradation of straight chain sterols such as cholesterol (PubMed:27164074). Catalyzes the activation of medium/long-chain fatty acids as acyl-coenzyme A (acyl-CoA), which are then transferred to the multifunctional polyketide synthase (PKS) type III for further chain extension. May be involved in the degradation of cholesterol via the degradation of the side chains of C-24 branched-chain sterols (By similarity).
  Evidence for the pathway: curator inference (PMID:27164074)
